MNXR114036: Aldose reductase (methylglyoxal) (nadh)

Reaction: NADH + H(+) + methylglyoxal = hydroxyacetone + NAD(+)
Mass and charge balanced.
Compounds:
- NADH (MNXM10; chebi:57945), C21H27N7O14P2, charge -2, SMILES NC(=O)C1=CN([C@@H]2O[C@H](COP(=O)([O-])OP(=O)([O-])OC[C@H]3O[C@@H](N4C=NC5=C4N=CN=C5N)[C@H](O)[C@@H]3O)[C@@H](O)[C@H]2O)C=CC1
- H(+) (MNXM1; mnx:PROTON), H, charge 1, SMILES [H+]
- methylglyoxal (MNXM310; chebi:17158), C3H4O2, charge 0, SMILES CC(=O)C=O
- hydroxyacetone (MNXM1744; chebi:27957), C3H6O2, charge 0, SMILES CC(=O)CO
- NAD(+) (MNXM8; chebi:57540), C21H26N7O14P2, charge -1, SMILES NC(=O)C1=CC=C[N+]([C@@H]2O[C@H](COP(=O)([O-])OP(=O)([O-])OC[C@H]3O[C@@H](N4C=NC5=C4N=CN=C5N)[C@H](O)[C@@H]3O)[C@@H](O)[C@H]2O)=C1
EC numbers: 1.1.1; 1.1.1.-; 1.1.1.21 (aldose reductase)

The same reaction in each source database:
- BiGG ALR2x (Aldose reductase (methylglyoxal) (nadh)): Acetol cytosol + Nicotinamide adenine dinucleotide = H+ + Methylglyoxal + Nicotinamide adenine dinucleotide - reduced
- KEGG R10718 (hydroxyacetone:NAD+ 1-oxidoreductase): Methylglyoxal + NADH + H+ <=> Hydroxyacetone + NAD+
- MetaCyc RXN0-5213: H+ + methylglyoxal + NADH => hydroxyacetone + NAD+
- Rhea 35615: hydroxyacetone + NAD(+) = methylglyoxal + NADH + H(+)
- SABIO-RK 9806: NADH + H+ + Methylglyoxal = NAD+ + Hydroxyacetone
- ModelSEED rxn26144 (RXN0-5213.c; hydroxyacetone:NAD+ 1-oxidoreductase): NADH + H+ + 2-Oxopropanal = NAD + Acetol
